MNXR205267: reaction in the MetaNetX namespace

Reaction: prostaglandin-g2 (MNXM1560470) [side 1] = prostaglandin-g2 (MNXM1560470) [side 2]
Mass and charge balanced. Transport between compartments.
Compounds:
- prostaglandin-g2 (MNXM1560470; vmhM:HC02217), C20H31O6, charge -1, SMILES CCCCC[C@@H](/C=C\[C@@H]1[C@@H](C/C=C/CCCC(=O)[O-])[C@@H]2C[C@H]1OO2)OO

The same reaction in each source database:
- VMH HMR_1306: prostaglandin-g2 [cytosol] => prostaglandin-g2 [endoplasmic reticulum]
- VMH r2367: prostaglandin-g2 [extracellular] => prostaglandin-g2 [cytosol]
